Disease: Colorado tick fever
KEGG disease H02165
Category: Viral infectious disease

Colorado tick fever is an infectious disease caused by Colorado tick fever virus (CTFV), a cortivirus in the Reoviridae family of dsRNA viruses, and transmitted by Rocky Mountain wood tick (Dermacentor andersoni). CTFV was first isolated in 1944 in the Rocky Mountain region.

Pathogens
- Colorado tick fever virus

Parent group
- Arthropod-borne viral fever

Classification
- Human diseases in ICD-11 classification > 01 Certain infectious or parasitic diseases > Certain arthropod-borne viral fevers > 1D41  Colorado tick fever
- Genome-based classification of infectious diseases > Viral infections > Infections caused by dsRNA viruses

Cross-references
- ICD-11: 1D41

References
- Emmons RW. Ecology of Colorado tick fever. Annu Rev Microbiol 42:49-64 (1988) PMID:2849373
- Choi E et al. Tick-Borne Illnesses. Curr Sports Med Rep 15:98-104 (2016) doi:10.1249/JSR.0000000000000238
